Possible Homo sapiens genes, matched automatically to the figure's text: SIRT1, NPTX1, FOXO4

Caption: Potential indirect regulatory functions of miR-128-3p on FOXO4. MiR-128-3p may regulate FOXO4 expression via ERK pathway, SIRT1 and PI3K pathway
Paper: MiR-128-3p inhibits vascular smooth muscle cell proliferation and migration by repressing FOXO4/MMP9 signaling pathway. Chuan Qu, et al. Mol Med. 2020;26:116. PMC7687681, F7
Pathway figure: Indirect regulatory functions of miR-128-3p on FOXO4
